ModelSEED model template for Gram-negative bacteria, version 7. Each reaction is followed by the functional roles that bring it into a model.

UDP-glucose + Vitexin <=> UDP + Flavosativaside (rxn02544; conditional)
S-Adenosyl-L-methionine + Apigenin <=> S-Adenosyl-homocysteine + H+ + Acacetin (rxn02548; conditional)
UDP-glucose + Apigenin <=> UDP + Cosmetin (rxn02551; conditional)
UDP-apiose + Cosmetin <=> UDP + Apiin (rxn03120; conditional)
Malonyl-CoA + Apiin => CoA + Malonylapiin (rxn03165; conditional)
S-Adenosyl-L-methionine + Luteolin <=> S-Adenosyl-homocysteine + H+ + Chrysoeriol (rxn02561; conditional)
UDP-glucose + Luteolin <=> UDP + Luteolin 7-O-glucoside (rxn02562; conditional)
UDP-L-rhamnose + Luteolin 7-O-glucoside <=> UDP + Scolymoside (rxn04644; conditional)
UDPglucuronate + Luteolin <=> UDP + Luteolin 7-O-glucuronide (rxn02563; conditional)
UDPglucuronate + Luteolin 7-O-glucuronide <=> UDP + Luteolin 7-O-beta-D-diglucuronide (rxn04642; conditional)
UDPglucuronate + Luteolin 7-O-beta-D-diglucuronide <=> UDP + Luteolin 7-O-[beta-D-glucuronosyl-(1->2)-beta-D-glucuronide]-4'-O-beta-D- glucuronide (rxn04643; conditional)
UDP-glucose + Isovitexin <=> UDP + Isovitexin 2''-O-beta-D-glucoside (rxn02616; conditional)
UDP-glucose + Luteolin <=> UDP + Kaempferol 3-O-glucoside (rxn04463; conditional)
UDP-glucose + Kaempferol 3-O-glucoside <=> UDP + Sophoraflavonoloside (rxn04619; conditional)
UDP-glucose + Sophoraflavonoloside <=> UDP + Kaempferol 3-sophorotrioside (rxn04620; conditional)
4-Coumaroyl-CoA + Kaempferol 3-sophorotrioside => CoA + Kaempferol 3-O-[6-(4-coumaroyl)-beta-D-glucosyl-(1->2)-beta-D-glucosyl-(1->2)- beta-D-glucoside] (rxn04621; conditional)
S-Adenosyl-L-methionine + Luteolin <=> S-Adenosyl-homocysteine + 2 H+ + Kaempferide (rxn04622; conditional)
UDP-galactose + Luteolin <=> UDP + Trifolin (rxn04623; conditional)
UDP-glucose + Trifolin <=> UDP + Kaempferol 3-O-beta-D-glucosylgalactoside (rxn11514; gapfilling)
S-Adenosyl-L-methionine + Myricetin <=> S-Adenosyl-homocysteine + H+ + Laricitrin (rxn04630; conditional)
S-Adenosyl-L-methionine + Laricitrin <=> S-Adenosyl-homocysteine + H+ + Syringetin (rxn04631; conditional)
S-Adenosyl-L-methionine + Vitexin 2''-rhamnoside <=> S-Adenosyl-homocysteine + Isoswertisin 2''-rhamnoside (rxn04639; conditional)
S-Adenosyl-L-methionine + Quercetin <=> S-Adenosyl-homocysteine + 3-O-Methylquercetin (rxn01556; conditional)
S-Adenosyl-L-methionine + 3-O-Methylquercetin <=> S-Adenosyl-homocysteine + H+ + 3,7-Di-O-methylquercetin (rxn03633; conditional)
S-Adenosyl-L-methionine + 3,7-Di-O-methylquercetin <=> S-Adenosyl-homocysteine + H+ + 3,7,4'-Tri-O-methylquercetin (rxn02472; conditional)
UDP-glucose + H+ + Quercetin <=> UDP + Isotrifoliin (rxn01557; conditional)
UDP-L-rhamnose + Isotrifoliin <=> UDP + Rutin (rxn03351; conditional)
UDP-xylose + Rutin <=> UDP + Quercetin 3-(2G-xylosylrutinoside) (rxn04626; conditional)
3-phosphoadenylylsulfate + Quercetin <=> Adenosine 3-5-bisphosphate + Quercetin 3-sulfate (rxn01558; conditional)
3-phosphoadenylylsulfate + Quercetin 3,3'-bissulfate <=> Adenosine 3-5-bisphosphate + H+ + Quercetin 3,3',7-trissulfate (rxn02354; conditional)
3-phosphoadenylylsulfate + Quercetin 3-sulfate <=> Adenosine 3-5-bisphosphate + H+ + Quercetin 3,3'-bissulfate (rxn01907; conditional)
3-phosphoadenylylsulfate + Quercetin 3,4'-bissulfate <=> Adenosine 3-5-bisphosphate + H+ + Quercetin 3,4',7-trissulfate (rxn04624; conditional)
3-phosphoadenylylsulfate + Quercetin 3-sulfate <=> Adenosine 3-5-bisphosphate + H+ + Quercetin 3,4'-bissulfate (rxn01908; conditional)
Malonyl-CoA + Isotrifoliin => CoA + Quercetin 3-O-malonylglucoside (rxn04612; conditional)
UDP-glucose + Isotrifoliin <=> UDP + QUOSP (rxn04627; conditional)
UDP-glucose + QUOSP <=> UDP + Quercetin 3-sophorotrioside (rxn04628; conditional)
UDP-xylose + Isotrifoliin <=> UDP + Quercetin 3-O-[beta-D-xylosyl-(1->2)-beta-D-glucoside] (rxn04629; conditional)
UDP-L-rhamnose + Cosmetin <=> UDP + Rhoifolin (rxn04641; conditional)
H2O + Luteolin 7-O-[beta-D-glucuronosyl-(1->2)-beta-D-glucuronide]-4'-O-beta-D- glucuronide <=> Glucuronate + Luteolin 7-O-beta-D-diglucuronide (rxn11513; conditional)

The pathway above is Flavone and flavonol biosynthesis.